4alpha-Methyl-5alpha-cholest-7-en-3-one (cpd02719) in ModelSEED biochemistry

formula C28H46O, charge 0, mass 398.0; SMILES CC(C)CCC[C@@H](C)[C@H]1CC[C@H]2C3=CC[C@H]4[C@H](C)C(=O)CC[C@]4(C)[C@H]3CC[C@]12C; InChIKey OWKGVPXWOHLTSL-LIUJFMQASA-N

Synonyms: (4alpha,5alpha)-4-methylcholest-7-en-3-one

KEGG C04453; MetaCyc 4-ALPHA-METHYL-5-ALPHA-CHOLEST-7-EN-3-ON; ChEBI 16495

Formed in:
- NAD + 3beta-Hydroxy-4beta-methyl-5alpha-cholest-7-ene-4alpha-carboxylate <=> NADH + CO2 + 4alpha-Methyl-5alpha-cholest-7-en-3-one (rxn03093, EC 1.1.1.170)
- NADP + Lophenol <=> NADPH + H+ + 4alpha-Methyl-5alpha-cholest-7-en-3-one (rxn03961, EC 1.1.1.270)
- NADP + 3beta-Hydroxy-4beta-methyl-5alpha-cholest-7-ene-4alpha-carboxylate <=> NADPH + CO2 + 4alpha-Methyl-5alpha-cholest-7-en-3-one (rxn04947, EC 1.1.1.170)
- 3beta-Hydroxy-4beta-methyl-5alpha-cholest-7-ene-4alpha-carboxylate + NAD-P-OR-NOP <=> CO2 + 4alpha-Methyl-5alpha-cholest-7-en-3-one + NADH-P-OR-NOP (rxn16861, EC 1.1.1.170)
- NAD + BETA-HYDROXY-4BETA-METHYL-5ALPHA-CHOLEST <=> NADH + CO2 + 4alpha-Methyl-5alpha-cholest-7-en-3-one (rxn30555, EC 1.1.1.170-)
- NADP + BETA-HYDROXY-4BETA-METHYL-5ALPHA-CHOLEST <=> NADPH + CO2 + 4alpha-Methyl-5alpha-cholest-7-en-3-one (rxn30556, EC 1.1.1.170-)
- S-Adenosyl-L-methionine + 5alpha-cholest-7-en-3-one <=> S-Adenosyl-homocysteine + H+ + 4alpha-Methyl-5alpha-cholest-7-en-3-one (rxn50395)
- 4beta-methyl-5alpha-cholest-7-en-3-one <=> 4alpha-Methyl-5alpha-cholest-7-en-3-one (rxn57334)
- NAD-P-OR-NOP + 3beta-hydroxy-4alpha-methyl-5alpha-cholest-7-ene-4beta-carboxylate <=> CO2 + 4alpha-Methyl-5alpha-cholest-7-en-3-one + NADH-P-OR-NOP (rxn59966)